Organism: Geobacter metallireducens (strain ATCC 53774 / DSM 7210 / GS-15)

Member: 7-cyano-7-deazaguanine synthase, gene queC (Gmet_3075), UniProt Q39R35, EC 6.3.4.20
  7-carboxy-7-carbaguanine + NH4(+) + 2 ATP => 7-cyano-7-carbaguanine + 2 AMP + 2 diphosphate + 2 H(+) [RHEA:27982]
  7-carboxy-7-carbaguanine + ATP + H(+) => 7-carboxyadenylyl-7-carbaguanine + diphosphate [RHEA:85175]
  7-carboxyadenylyl-7-carbaguanine + NH4(+) => 7-amido-7-carbaguanine + AMP + 2 H(+) [RHEA:85179]
  7-amido-7-carbaguanine + ATP => 7-iminomethyladenylyl-7-carbaguanine + diphosphate [RHEA:85183]
  7-iminomethyladenylyl-7-carbaguanine => 7-cyano-7-carbaguanine + AMP + H(+) [RHEA:85187]
  Cofactors: Zn(2+)
  Function: Catalyzes the ATP-dependent conversion of 7-carboxy-7-deazaguanine (CDG) to 7-cyano-7-deazaguanine (preQ(0)).
  Evidence for the pathway: by sequence model

Pathway: 7-cyano-7-deazaguanine biosynthesis (purine metabolism) in Geobacter metallireducens (strain ATCC 53774 / DSM 7210 / GS-15).
